# glutathione:spermine ligase (ADP-forming)
KEGG reaction R08352

[Equation]
ATP + Glutathione + Spermine <=> ADP + Orthophosphate + Glutathionylspermine

[Compounds]
  ATP (C00002, C10H16N5O13P3)
  ADP (C00008, C10H15N5O10P2)
  Orthophosphate (C00009, H3PO4)
  Glutathione (C00051, C10H17N3O6S)
  Spermine (C00750, C10H26N4)
  Glutathionylspermine (C16562, C20H41N7O5S)

[Substrate-product pairs]
  ATP / ADP (RC00002)
  Glutathione / Glutathionylspermine (RC00090)
  Spermine / Glutathionylspermine (RC00096)

[Pathways]
  Glutathione metabolism (map00480)

[Enzymes]
  trypanothione synthase (EC 6.3.1.9)

[Orthologs]
  trypanothione synthetase/amidase (TRYS, K01833)
